# EDN3
Organism: Homo sapiens

Complexes listed under this subunit:
EDN3 [Guide2Pharma; PMID 8904635, 8460684, 7524189]